Glycerophospholipid metabolism in Shigella boydii serotype 18 (strain CDC 3083-94 / BS512)

Class: Membrane lipid metabolism

Member: Glycerol-3-phosphate dehydrogenase [NAD(P)+], gene gpsA (SbBS512_E4036), UniProt B2U5C7, EC 1.1.1.94
  dihydroxyacetone phosphate + NADH + H(+) => sn-glycerol 3-phosphate + NAD(+) [RHEA:11092]
  dihydroxyacetone phosphate + NADPH + H(+) => sn-glycerol 3-phosphate + NADP(+) [RHEA:11096]
  Location: Cytoplasm
  Function: Catalyzes the reduction of the glycolytic intermediate dihydroxyacetone phosphate (DHAP) to sn-glycerol 3-phosphate (G3P), the key precursor for phospholipid synthesis.
  Evidence for the pathway: by sequence model
